Olfr1163: innate immunity interactions
Curated in InnateDB. Organism: Mus musculus.

Complex of 291 interactors (physical association; G3bp1 rna, Mug1 rna, Sepsecs rna, Kif24 rna, Rtn3 rna, Tmem210 rna, Bpifb5 rna, Bcas1 rna, Mamld1 rna, 4933411K16Rik rna, Mfge8 rna, Tead3 rna, Cope rna, P4htm rna, Dnttip1 rna, Rab11fip2 rna, Dnajc10 rna, Src rna, Fbxo28 rna, Fstl4 rna, Mrpl15 rna, Zc3h10 rna, Mob3b rna, Mt4 rna, Bdkrb1 rna, Hmox1 rna, 6030452D12Rik rna, Ubr3 rna, Ikbke rna, Ctnna1 rna, Dcaf7 rna, Kndc1 rna, Camk1g rna, Dcaf5 rna, Hira rna, Ranbp2 rna, Kpnb1 rna, Mink1 rna, BC025446 rna, 1700019G17Rik rna, Ddx17 rna, Taar9 rna, Pgf rna, Mapk8ip2 rna, Rps2 rna, Slc25a4 rna, Chid1 rna, Slc25a1 rna, Pycrl rna, Tmprss3 rna, Gm6460 rna, Draxin rna, Tnxb rna, Fus rna, Rangap1 rna, Stk17b rna, Gtpbp6 rna, Fgfr4 rna, Miox rna, 2310061C15Rik rna, Tnrc6c rna, Nlrc5 rna, Epn1 rna, Dlst rna, Neu1 rna, Asb13 rna, Rere rna, Luc7l2 rna, Srsf1 rna, Ccnc rna, Ebf4 rna, Chd4 rna, Mknk2 rna, Hadh rna, Scarf2 rna, 2310036O22Rik rna, Acsf2 rna, Cxcr4 rna, Ddi2 rna, Mtch2 rna, Zfp692 rna, Ifngr2 rna, March6 rna, Rundc3a rna, Snhg3 rna, Kpna2 rna, Sox15 rna, BC005537 rna, Hdac10 rna, Pcsk7 rna, Npm3 rna, Pfkl rna, Gabarap rna, Serpina10 rna, Ddx51 rna, Sdk2 rna, Csnk1g2 rna, Pi4ka rna, Rnf115 rna, Sumo3 rna, Gnpat rna, Masp2 rna, Tbrg4 rna, Vamp2 rna, Sdf2l1 rna, Alg9 rna, Cth rna, Parvg rna, Tssk5 rna, Sh3rf1 rna, Zranb2 rna, Sec24c rna, Recql5 rna, Psmd6 rna, Parl rna, Rsl24d1 rna, Rnf5 rna, Mdn1 rna, Rab4b rna, Rexo1 rna, Thumpd3 rna, Atp13a2 rna, Pou2af1 rna, Timm23 rna, Chd3 rna, Tmbim6 rna, Ifrd2 rna, Srsf5 rna, Gnas rna, Smg5 rna, Hnrnpab rna, Mal rna, Pex19 rna, Srpr rna, Rnf4 rna, Olfr1163 rna, Traf2 rna, Bap1 rna, Aspa rna, Shisa5 rna, Acaca rna, Ddx50 rna, Olfr684 rna, Rbx1 rna, Coq6 rna, Dtnb rna, Eif4g1 rna, Morc2a rna, Opn5 rna, Anapc2 rna, Lrrc33 rna, Rabggtb rna, Pdia6 rna, Tcf3 rna, Glt8d1 rna, Wdr61 rna, Inhbb rna, Adnp2 rna, Ilf3 rna, Ubp1 rna, Ranbp3 rna, R3hdm1 rna, Mcm7 rna, Xrn2 rna, Hiat1 rna, Mcm4 rna, Pa2g4 rna, P2rx4 rna, Dand5 rna, Slc29a1 rna, Elovl1 rna, Ccna2 rna, Rbm38 rna, Dtymk rna, Appbp2 rna, ORF61 rna, Mef2d rna, Mkrn1 rna, Tkt rna, Ddx49 rna, Dgkz rna, Amy1 rna, Nat10 rna, Ankzf1 rna, Cabin1 rna, Ptp4a2 rna, Lactb2 rna, Pml rna, Imp3 rna, Polr2d rna, Bst2 rna, Emd rna, 2010204K13Rik rna, D4Wsu53e rna, Lrrc71 rna, Rcl1 rna, Arhgap23 rna, Ahcy rna, Bhlhe40 rna, Cyb5r1 rna, Bag3 rna, Ivns1abp rna, Lphn1 rna, Ak2 rna, Spcs3 rna, Tug1 rna, Nedd8 rna, B4galt1 rna, Pitpnm2 rna, 2410001C21Rik rna, Actc1 rna, Rasal1 rna, Rnf123 rna, TDPOZ1 rna, 1300001I01Rik rna, Xrcc6bp1 rna, Rer1 rna, Cyb5b rna, Pcnp rna, Stmn1 rna, Nup62 rna, Gna11 rna, Ncapd2 rna, Dpp7 rna, Vipas39 rna, Arfgap1 rna, Cd72 rna, Mll2 rna, Klhdc2 rna, Mll3 rna, Rmnd1 rna, 2810008D09Rik rna, Wdr77 rna, Slc35c2 rna, Tlk2 rna, Pdcd6 rna, Irf3 rna, Rgl2 rna, Rrnad1 rna, Clk1 rna, BC005624 rna, Zcchc17 rna, Fermt3 rna, Dync1li1 rna, Ing4 rna, Ace rna, Mettl22 rna, Tef rna, Dnaja3 rna, Pafah1b3 rna, Pdcd11 rna, Atp2a1 rna, Sall1 rna, Ctsa rna, Atg4d rna, Rbm6 rna, Slc25a12 rna, Psmb7 rna, Dctn2 rna, Ino80 rna, Chtop rna, Fbxl3 rna, Bmi1 rna, Csnk1d rna, Arl1 rna, Clcn4-2 rna, Tuba3a rna, Oxct1 rna, Trim25 rna, Tbc1d23 rna, Pnp rna, Mbtd1 rna, Trim11 rna, Akt3 rna, Kif1c rna, Prpsap1 rna, Smap2 rna, Larp1 rna, Olfr456 rna, Supt4h1 rna, Spata2 rna, Uhrf1bp1l rna, Sae1 rna). rna immunoprecipitation, B cell, spleen, PMID 23553835